Cholesterol biosynthesis, FPP => cholesterol
KEGG module M00101
Class: Pathway modules > Lipid metabolism > Sterol biosynthesis

## Reaction steps
Step 1: trans,trans-Farnesyl diphosphate => Presqualene diphosphate. 2 trans,trans-Farnesyl diphosphate <=> Diphosphate + Presqualene diphosphate (R00702, EC 2.5.1.103, 2.5.1.21, 2.5.1.96); catalysed by farnesyl-diphosphate farnesyltransferase (FDFT1, K00801). Genes: human FDFT1; budding yeast ERG9; Arabidopsis SQS1, SQS2.
Step 2: Presqualene diphosphate => Squalene. Presqualene diphosphate + NADPH + H+ <=> Diphosphate + Squalene + NADP+ (R02872, EC 1.3.1.96, 2.5.1.21); catalysed by farnesyl-diphosphate farnesyltransferase (FDFT1, K00801). Genes: human FDFT1; budding yeast ERG9; Arabidopsis SQS1, SQS2.
Step 3: Squalene => (S)-2,3-Epoxysqualene. Squalene + Oxygen + [Reduced NADPH---hemoprotein reductase] <=> (S)-2,3-Epoxysqualene + [Oxidized NADPH---hemoprotein reductase] + H2O (R02874, EC 1.14.14.17); catalysed by squalene monooxygenase (SQLE, ERG1, K00511). Genes: human SQLE; budding yeast ERG1; Arabidopsis XF1, SQE2, SQE3, SQP2, SQP1, SQE6.
Step 4: (S)-2,3-Epoxysqualene => Lanosterol. (S)-2,3-Epoxysqualene <=> Lanosterol (R03199, EC 5.4.99.7); catalysed by lanosterol synthase (LSS, ERG7, K01852). Genes: human LSS; budding yeast ERG7; Arabidopsis LAS1.
Step 5: Lanosterol => 4,4-Dimethyl-5alpha-cholesta-8,14,24-trien-3beta-ol. Lanosterol + 3 [Reduced NADPH---hemoprotein reductase] + 3 Oxygen <=> 4,4-Dimethyl-5alpha-cholesta-8,14,24-trien-3beta-ol + Formate + 3 [Oxidized NADPH---hemoprotein reductase] + 4 H2O (R05640, EC 1.14.14.154); catalysed by sterol 14alpha-demethylase (CYP51, K05917). Genes: human CYP51A1; budding yeast ERG11; Arabidopsis CYP51G1.
Step 6: 4,4-Dimethyl-5alpha-cholesta-8,14,24-trien-3beta-ol => 14-Demethyllanosterol. 14-Demethyllanosterol + NADP+ <=> 4,4-Dimethyl-5alpha-cholesta-8,14,24-trien-3beta-ol + NADPH + H+ (R05639, EC 1.3.1.70); catalysed by Delta14-sterol reductase (TM7SF2, ERG24, K00222), Delta14-sterol reductase (lamin-B receptor) (LBR, K19532). Genes: human TM7SF2, LBR; budding yeast ERG24; Arabidopsis FK.
Step 7: 14-Demethyllanosterol => 4alpha-Methylzymosterol-4-carboxylate. 14-Demethyllanosterol + 6 Ferrocytochrome b5 + 3 Oxygen + 6 H+ <=> 4alpha-Methylzymosterol-4-carboxylate + 6 Ferricytochrome b5 + 4 H2O (R07509, EC 1.14.18.9); catalysed by methylsterol monooxygenase (MESO1, ERG25, K07750). Genes: human FAXDC2, MSMO1; budding yeast ERG25.
Step 8: 4alpha-Methylzymosterol-4-carboxylate => 3-Keto-4-methylzymosterol. 4alpha-Methylzymosterol-4-carboxylate + NADP+ <=> 3-Keto-4-methylzymosterol + NADPH + H+ + CO2 (R07494, EC 1.1.1.170); catalysed by sterol-4alpha-carboxylate 3-dehydrogenase (decarboxylating) (NSDHL, ERG26, K07748). Genes: human NSDHL; budding yeast ERG26.
Step 9: 3-Keto-4-methylzymosterol => 4alpha-Methylzymosterol. 3-Keto-4-methylzymosterol + NADPH + H+ <=> 4alpha-Methylzymosterol + NADP+ (R07495, EC 1.1.1.270); catalysed by 17beta-estradiol 17-dehydrogenase / 3beta-hydroxysteroid 3-dehydrogenase (HSD17B7, K13373). Genes: human HSD17B7.
Step 10: 4alpha-Methylzymosterol => 4alpha-Carboxy-5alpha-cholesta-8,24-dien-3beta-ol. 4alpha-Methylzymosterol + 6 Ferrocytochrome b5 + 3 Oxygen + 6 H+ <=> 4alpha-Carboxy-5alpha-cholesta-8,24-dien-3beta-ol + 6 Ferricytochrome b5 + 4 H2O (R12403, EC 1.14.18.9); catalysed by methylsterol monooxygenase (MESO1, ERG25, K07750). Genes: human FAXDC2, MSMO1; budding yeast ERG25.
Step 11: 4alpha-Carboxy-5alpha-cholesta-8,24-dien-3beta-ol => Zymosterone. 4alpha-Carboxy-5alpha-cholesta-8,24-dien-3beta-ol + NADP+ <=> Zymosterone + NADPH + H+ + CO2 (R12404, EC 1.1.1.170); catalysed by sterol-4alpha-carboxylate 3-dehydrogenase (decarboxylating) (NSDHL, ERG26, K07748). Genes: human NSDHL; budding yeast ERG26.
Step 12: Zymosterone => Zymosterol. Zymosterone + NADPH + H+ <=> Zymosterol + NADP+ (R12405, EC 1.1.1.270); catalysed by 17beta-estradiol 17-dehydrogenase / 3beta-hydroxysteroid 3-dehydrogenase (HSD17B7, K13373). Genes: human HSD17B7.
Step 13: Zymosterol => 5alpha-Cholest-8-en-3beta-ol. Zymosterol + NADPH + H+ <=> 5alpha-Cholest-8-en-3beta-ol + NADP+ (R07498, EC 1.3.1.72); catalysed by Delta24-sterol reductase (DHCR24, DWF1, K09828). Genes: human DHCR24; Arabidopsis DWF1.
Step 14: 5alpha-Cholest-8-en-3beta-ol => Lathosterol. Lathosterol <=> 5alpha-Cholest-8-en-3beta-ol (R03353, EC 5.3.3.5); catalysed by cholestenol Delta-isomerase (EBP, K01824). Genes: human EBP; Arabidopsis HYD1.
Step 15: Lathosterol => 7-Dehydrocholesterol. Lathosterol + 2 Ferrocytochrome b5 + Oxygen + 2 H+ <=> 7-Dehydrocholesterol + 2 Ferricytochrome b5 + 2 H2O (R07215, EC 1.14.19.20); catalysed by Delta7-sterol 5-desaturase (SC5DL, ERG3, K00227). Genes: human SC5D; budding yeast ERG3; Arabidopsis STE1, AT3G02590.
Step 16: 7-Dehydrocholesterol => Cholesterol. Cholesterol + NAD+ <=> 7-Dehydrocholesterol + NADH + H+ (R01451, EC 1.3.1.21); catalysed by 7-dehydrocholesterol reductase (DHCR7, K00213). Genes: human DHCR7; Arabidopsis DWF5. Alternatively: Cholesterol + NADP+ <=> 7-Dehydrocholesterol + NADPH + H+ (R01456, EC 1.3.1.21); catalysed by 7-dehydrocholesterol reductase (DHCR7, K00213). Genes: human DHCR7; Arabidopsis DWF5.

## Required orthologs, block by block
Step 1: farnesyl-diphosphate farnesyltransferase (FDFT1, K00801)
Step 2: squalene monooxygenase (SQLE, ERG1, K00511)
Step 3: lanosterol synthase (LSS, ERG7, K01852)
Step 4: sterol 14alpha-demethylase (CYP51, K05917)
Step 5: Delta14-sterol reductase (TM7SF2, ERG24, K00222) or Delta14-sterol reductase (lamin-B receptor) (LBR, K19532)
Step 6: methylsterol monooxygenase (MESO1, ERG25, K07750)
Step 7: sterol-4alpha-carboxylate 3-dehydrogenase (decarboxylating) (NSDHL, ERG26, K07748)
Step 8: 17beta-estradiol 17-dehydrogenase / 3beta-hydroxysteroid 3-dehydrogenase (HSD17B7, K13373)
Step 9: Delta24-sterol reductase (DHCR24, DWF1, K09828)
Step 10: cholestenol Delta-isomerase (EBP, K01824)
Step 11: Delta7-sterol 5-desaturase (SC5DL, ERG3, K00227)
Step 12: 7-dehydrocholesterol reductase (DHCR7, K00213)

## Logical definition
K00801 K00511 K01852 K05917 (K00222,K19532) K07750 K07748 K13373 K09828 K01824 K00227 K00213

## Pathways
- Steroid biosynthesis (map00100)
- Metabolic pathways (map01100)
